UDP-6-deoxy-5,6-ene-GlcNAc (cpd35636) in ModelSEED biochemistry

formula C17H23N3O16P2, charge -2, mass 587.327; SMILES C=C1O[C@H](OP(=O)([O-])OP(=O)([O-])OC[C@H]2O[C@@H](n3ccc(=O)[nH]c3=O)[C@H](O)[C@@H]2O)[C@H](NC(C)=O)[C@@H](O)[C@@H]1O; InChIKey BNDFCARCBRBJRX-HERNFBNESA-L

Synonyms: UDP-6-deoxy-5,6-ene-N-acetyl-D-glucosamine; UDP-N-[(2S,3R,4R,5S)-2,4,5-trihydroxy-6-methylideneoxan-3-yl]acetamide

MetaCyc CPD-19360

Formed in:
- UDP-N-acetylglucosamine => H2O + UDP-6-deoxy-5,6-ene-GlcNAc (rxn40811, EC 4.2.1.M11)
Consumed in:
- UDP-6-deoxy-5,6-ene-GlcNAc <=> UDP-6-deoxy-5,6-ene-GalNAc (rxn43001, EC 5.1.3.M3)